MNXR152693: 4-Methyl-2-oxopentanoate:lipoamide oxidoreductase(decarboxylating and acceptor-2-methylpropanoylating)

Reaction: (R)-lipoamide (MNXM1024) + 4-methyl-2-oxopentanoate (MNXM404) = CO2 (MNXM13) + S-(3-Methylbutanoyl)-dihydrolipoamide (MNXM730793)
Not balanced or not checked.
Compounds:
- (R)-lipoamide (MNXM1024; chebi:83094), C8H15NOS2, charge 0, SMILES NC(=O)CCCC[C@@H]1CCSS1
- 4-methyl-2-oxopentanoate (MNXM404; chebi:17865), C6H9O3, charge -1, SMILES CC(C)CC(=O)C(=O)[O-]
- CO2 (MNXM13; chebi:16526), CO2, charge 0, SMILES O=C=O
- S-(3-Methylbutanoyl)-dihydrolipoamide (MNXM730793; biggM:3mbdhl)
EC numbers: 1.2.4.4 (3-methyl-2-oxobutanoate dehydrogenase (2-methylpropanoyl-transferring))

The same reaction in each source database:
- BiGG 4M2OPLOXRD (4-Methyl-2-oxopentanoate:lipoamide oxidoreductase(decarboxylating and acceptor-2-methylpropanoylating)): CO2 CO2 + S-(3-Methylbutanoyl)-dihydrolipoamide = 4-Methyl-2-oxopentanoate + H+ + Lipoamide C8H15NOS2
